TCA cycle II (plants and fungi) (MetaCyc pathway; reactions matched in BKMS-react)

- L-lactate dehydrogenase (EC 1.1.1.27) [Homo sapiens LDHAL6A, LDHAL6B, LDHA, LDHB, LDHC; Mus musculus Ldha, Ldhb, Ldhc; Bacillus subtilis subsp. subtilis str. 168 ldh]; D-lactate dehydrogenase (EC 1.1.1.28) [Escherichia coli K-12 ldhA]; malate dehydrogenase [NAD(P)+] (EC 1.1.1.299); L-2-hydroxycarboxylate dehydrogenase (NAD+) (EC 1.1.1.337); malate dehydrogenase (EC 1.1.1.37) [Homo sapiens MDH1, MDH2, PHGDH; Mus musculus Mdh1, Mdh2; Saccharomyces cerevisiae S288C MDH2, MDH1, MDH3; Escherichia coli K-12 mdh; Arabidopsis thaliana MDH1, MDH2, MDH3, At1g53240, At3g15020, At3g47520, PMDH1, PMDH2; Bacillus subtilis subsp. subtilis str. 168 mdh]; L-2-hydroxycarboxylate dehydrogenase [NAD(P)+] (EC 1.1.1.375); malate dehydrogenase (oxaloacetate-decarboxylating) (EC 1.1.1.38) [Homo sapiens ME2; Mus musculus Me2; Saccharomyces cerevisiae S288C MAE1; Escherichia coli K-12 maeA; Bacillus subtilis subsp. subtilis str. 168 mleA, maeA, malS]; hydroxypyruvate reductase (EC 1.1.1.81) [Homo sapiens GRHPR; Mus musculus Grhpr; Saccharomyces cerevisiae S288C GOR1; Escherichia coli K-12 ghrA, ghrB; Arabidopsis thaliana HPR2, HPR3]; malate dehydrogenase (NADP+) (EC 1.1.1.82) [Arabidopsis thaliana At5g58330]; 3-isopropylmalate dehydrogenase (EC 1.1.1.85) [Saccharomyces cerevisiae S288C LEU2; Escherichia coli K-12 leuB; Arabidopsis thaliana IMDH1, IMDH2, IMDH3; Bacillus subtilis subsp. subtilis str. 168 leuB]; phosphoglycerate dehydrogenase (EC 1.1.1.95) [Homo sapiens PHGDH; Mus musculus Phgdh; Saccharomyces cerevisiae S288C SER33, SER3; Escherichia coli K-12 serA; Arabidopsis thaliana PGDH1, PGDH2, PGDH3; Bacillus subtilis subsp. subtilis str. 168 serA]; diiodophenylpyruvate reductase (EC 1.1.1.96): (S)-malate + NAD+ = oxaloacetate + NADH + H+
   note: natural substrates
   ids: KEGG R00342; MetaCyc MALATE-DEH-RXN,RXN-10813_WOP; SABIO-RK 113; BRENDA BR29300,BS188027
- fumarate hydratase (EC 4.2.1.2) [Homo sapiens FH; Mus musculus Fh; Saccharomyces cerevisiae S288C FUM1; Escherichia coli K-12 fumA, fumB, fumC, fumD, fumE; Arabidopsis thaliana FUM1, FUM2; Bacillus subtilis subsp. subtilis str. 168 fumC]; (S)-2-methylmalate dehydratase (EC 4.2.1.34): (S)-malate = fumarate + H2O
   note: natural substrates
   ids: KEGG R01082; MetaCyc FUMHYDR-RXN; SABIO-RK 256; BRENDA BR3389
- citrate (Si)-synthase (EC 2.3.3.1) [Homo sapiens CS; Mus musculus Cs; Saccharomyces cerevisiae S288C CIT1, CIT3]; homocitrate synthase (EC 2.3.3.14) [Saccharomyces cerevisiae S288C LYS20, LYS21]; citrate synthase (unknown stereospecificity) (EC 2.3.3.16) [Saccharomyces cerevisiae S288C CIT2; Escherichia coli K-12 gltA, prpC; Arabidopsis thaliana CSY1, CSY2, CSY3, CSY4, CSY5; Bacillus subtilis subsp. subtilis str. 168 citZ, citA, mmgD]; citrate (Re)-synthase (EC 2.3.3.3): acetyl-CoA + H2O + oxaloacetate = citrate + CoA
   note: (pro-S)-carboxymethyl-forming (ec 2.3.3.1)   (pro-R)-carboxymethyl-forming (ec 2.3.3.3)   unknown stereospecificity (ec 2.3.3.16); The mammalian citrate synthase is located solely in the mitochondrial matrix. Citrate enters the mitochondrial matrix to react with the enzyme. Experiments done in rat liver indicate that this reaction is physiologically irreversible |CITS: [7060582]|. The reaction occurs in peroxisome in fungi |CITS: [1897942]| and plants |CITS: [15923350]| and in bacterial cytosol |CITS: [4211224]|.; natural substrates
   ids: KEGG R00351; MetaCyc CITSYN-RXN; SABIO-RK 267; BRENDA BR44118
- acetate-CoA ligase (ADP-forming) (EC 6.2.1.13); succinate-CoA ligase (GDP-forming) (EC 6.2.1.4) [Homo sapiens SUCLG1, SUCLG2; Mus musculus Suclg1, Suclg2]; succinate-CoA ligase (ADP-forming) (EC 6.2.1.5) [Homo sapiens SUCLG1, SUCLA2; Mus musculus Suclg1, Sucla2; Saccharomyces cerevisiae S288C LSC1, LSC2; Escherichia coli K-12 sucC, sucD; Arabidopsis thaliana At5g08300, At5g23250, At2g20420; Bacillus subtilis subsp. subtilis str. 168 sucC, sucD]: ATP + succinate + CoA = ADP + phosphate + succinyl-CoA
   note: natural substrates
   ids: KEGG R00405; MetaCyc SUCCCOASYN-RXN; SABIO-RK 260; BRENDA BR88
- succinate dehydrogenase (EC 1.3.5.1) [Homo sapiens SDHA, SDHB; Mus musculus Sdha, Sdhb; Saccharomyces cerevisiae S288C SDH1, SDH2, YJL045W; Escherichia coli K-12 frdA, frdB, sdhA, sdhB; Arabidopsis thaliana SDH1-1, SDH1-2, SDH2-1, SDH2-2, SDH2-3; Bacillus subtilis subsp. subtilis str. 168 sdhA, sdhB]: electron-transfer quinone + succinate = electron-transfer quinol + fumarate
   note: natural substrates
   ids: MetaCyc RXN-14971
- isocitrate-homoisocitrate dehydrogenase (EC 1.1.1.286); isocitrate dehydrogenase (NAD+) (EC 1.1.1.41) [Homo sapiens IDH3A; Mus musculus Idh3a; Saccharomyces cerevisiae S288C IDH1, IDH2; Arabidopsis thaliana IDH5, IDH6]; isocitrate dehydrogenase (NADP+) (EC 1.1.1.42) [Homo sapiens IDH1, IDH2; Mus musculus Idh1, Idh2; Saccharomyces cerevisiae S288C IDP2, IDP3, IDP1; Escherichia coli K-12 icd; Arabidopsis thaliana CICDH, At5g14590, ICDH; Bacillus subtilis subsp. subtilis str. 168 icd]: threo-Ds-isocitrate + NAD+ = 2-oxoglutarate + CO2 + NADH
   note: natural substrates
   ids: MetaCyc ISOCITRATE-DEHYDROGENASE-NAD+-RXN; SABIO-RK 15068; BRENDA BS371189
- 2-methylcitrate dehydratase (2-methyl-trans-aconitate forming) (EC 4.2.1.117); aconitate hydratase (EC 4.2.1.3) [Homo sapiens ACO1, ACO2; Mus musculus Aco1, Aco2; Saccharomyces cerevisiae S288C ACO1; Escherichia coli K-12 acnA, acnB, prpD; Arabidopsis thaliana ACO1, ACO2, ACO3; Bacillus subtilis subsp. subtilis str. 168 citB]; no enzyme assigned: citrate = cis-aconitate + H2O
   note: natural substrates
   ids: KEGG R01325; MetaCyc ACONITATEDEHYDR-RXN; SABIO-RK 268; BRENDA BR419
- 2-oxoglutarate dehydrogenase system (EC 1.2.1.105); oxoglutarate dehydrogenase (succinyl-transferring) (EC 1.2.4.2) [Homo sapiens OGDH, OGDHL; Mus musculus Ogdh; Saccharomyces cerevisiae S288C KGD1; Escherichia coli K-12 sucA; Bacillus subtilis subsp. subtilis str. 168 odhA]; 3-methyl-2-oxobutanoate dehydrogenase (2-methylpropanoyl-transferring) (EC 1.2.4.4) [Homo sapiens BCKDHA, BCKDHB; Mus musculus Bckdha, Bckdhb; Arabidopsis thaliana At1g21400, At5g09300, BCDH BETA1, DIN4; Bacillus subtilis subsp. subtilis str. 168 bfmBAA, bfmBAB]: 2-oxoglutarate + CoA + NAD+ = succinyl-CoA + CO2 + NADH
   note: multienzyme system: ec 1.2.4.2, ec 2.3.1.61 and ec 1.8.1.4   multi-step reaction (see R01700+R02570+R07618); This reaction sums up the three reactions that are catalyzed by the |FRAME: PWY-5084 "2-oxoglutarate dehydrogenase complex"|.; natural substrates, multi-step reaction
   ids: KEGG R08549; MetaCyc 2OXOGLUTARATEDEH-RXN; SABIO-RK 8163; BRENDA BR53166
- no enzyme assigned: cis-aconitate + H2O = D-threo-isocitrate
   note: natural substrates
   ids: MetaCyc ACONITATEHYDR-RXN
Gene names in square brackets are Swiss-Prot proteins with that EC number.